L-proline biosynthesis in Listeria monocytogenes serotype 4b (strain CLIP80459)

Class: Amino-acid biosynthesis

Sub-pathway: L-glutamate 5-semialdehyde from L-glutamate
Step 1 of 2: Glutamate 5-kinase, gene proB (Lm4b_01270), UniProt C1L2G8, EC 2.7.2.11
  L-glutamate + ATP = L-glutamyl 5-phosphate + ADP [RHEA:14877]
  Location: Cytoplasm
  Evidence for the pathway: by sequence model
Step 2 of 2: Gamma-glutamyl phosphate reductase, gene proA (Lm4b_01269), UniProt C1L2G7, EC 1.2.1.41
  L-glutamate 5-semialdehyde + phosphate + NADP(+) = L-glutamyl 5-phosphate + NADPH + H(+) [RHEA:19541]
  Location: Cytoplasm
  Evidence for the pathway: by sequence model
